Reaction: H2 (MNXM1108018) + coenzyme gamma-F420-2 (MNXM1364225) = 1,5-dihydrocoenzyme F420 (MNXM1370084)
Mass and charge balanced.
Compounds:
- H2 (MNXM1108018; chebi:18276), H2, charge 0, SMILES [H][H]
- coenzyme gamma-F420-2 (MNXM1364225; chebi:16848), C29H36N5O18P, charge 0, SMILES C[C@H](OP(=O)(O)OC[C@@H](O)[C@@H](O)[C@@H](O)CN1C2=CC(O)=CC=C2C=C2C(=O)NC(=O)N=C21)C(=O)N[C@@H](CCC(=O)N[C@@H](CCC(=O)O)C(=O)O)C(=O)O
- 1,5-dihydrocoenzyme F420 (MNXM1370084; chebi:15823), C29H38N5O18P, charge 0, SMILES C[C@H](OP(=O)(O)OC[C@@H](O)[C@@H](O)[C@@H](O)CN1C2=C(C=CC(O)=C2)CC2=C1NC(=O)NC2=O)C(=O)N[C@@H](CCC(=O)N[C@@H](CCC(=O)O)C(=O)O)C(=O)O

The same reaction in each source database:
- KEGG: Coenzyme F420 + Hydrogen <=> Reduced coenzyme F420

Names: hydrogen:coenzyme F420 oxidoreductase; coenzyme F420 hydrogenase
EC numbers: 1.12.98.1 (coenzyme F420 hydrogenase)
Source identifiers: KEGG R03025
MetaNetX MNXR192122
